cyclolaudenol (cpd38329) in ModelSEED biochemistry

formula C31H52O, charge 0; SMILES C=C(C)[C@@H](C)CC[C@@H](C)[C@H]1CC[C@@]2(C)[C@@H]3CC[C@H]4C(C)(C)[C@@H](O)CC[C@@]45C[C@@]35CC[C@]12C; InChIKey IXHACUTUTOCSJE-HWTFXIFRSA-N

Synonyms: (24S)-24-methylcycloart-25-en-3beta-ol; (24S)-24-methylcycloarta-25-en-3-beta-ol; (3beta,9beta,24S)-24-methyl-9,19-cyclolanost-25-en-3-ol; 24(S)-methyl-9beta,19-cyclolanost-25-en-3beta-ol

MetaCyc CPD-22096; ChEBI 142990

Formed in:
- S-Adenosyl-L-methionine + Cycloartenol <=> S-Adenosyl-homocysteine + H+ + cyclolaudenol (rxn48811)
Consumed in:
- 3 O2 + 5 H+ + 6 FERROCYTOCHROME-B5 + cyclolaudenol <=> 4 H2O + 6 FERRICYTOCHROME-B5 + 4beta-carboxycyclolaudenol (rxn57236)